# COMMD3 (COMM domain containing 3)

Organism: Homo sapiens
Source: CollecTRI2
Regulator class: candidate transcription cofactor
Content: signed links from curated resources and from text mining of abstracts (ExTRI2); counts in brackets are statements of an increase or a decrease

Activated targets (1):
- MYC (MYC proto-oncogene, bHLH transcription factor): ExTRI2; PMID 31467179
